Possible Homo sapiens genes, matched automatically to the figure's text: GNRHR, LHB, CGA, INHBA, GNRH1, FSHB, INHBB

Caption: Pathways in the reproductive axis and the critical leptin targets that must be activated for reproductive competence. The pathway in green is proposed based on the evidence that leptin stimulates activin mRNA (Figure ) and that activin mRNA is reduced in leptin receptor (LEPR)-null gonadotropes (). It is also based on evidence that restoration of LEPR in LEPR-null gonadotropes results in elevated follicle-stimulating hormone (FSH) () as activin is important for FSH synthesis. We propose that this well-established FSH-driven pathway provides the stimulation to the follicle that results in a rise in estradiol needed early in the cycle to promote responses from GnRH neurons and gonadotropes. The red pathway is focused on the well-established circuitry in which leptin regulates LEPR-target neurons in the hypothalamus to stimulate GnRH neurons. It is based on evidence from key studies showing that restoration of LEPR in the PMV improves fertility (, ). The pathway shows that GnRH pulses are needed for transcription of Gnrhr mRNA as well as transcription and translation of LH and FSH. The blue pathway is based on our recent studies showing that mice lacking LEPR in gonadotropes are subfertile () or infertile (Figure ; Table ) and have significantly reduced gonadotropin releasing hormone receptor (GnRHR) proteins, but not mRNA levels (). We hypothesize that leptin plays a direct post-transcriptional role in de-repressing mRNA translation by inhibiting miRNAs and/or MSI1, which then allows activation of Gnrhr mRNA translation.
Paper: Leptin Regulation of Gonadotrope Gonadotropin-Releasing Hormone Receptors As a Metabolic Checkpoint and Gateway to Reproductive Competence. Angela K. Odle, et al. Front Endocrinol (Lausanne). 2017;8:367. PMC5760501, F5
Pathway figure: Pathways in the reproductive axis and the critical leptin targets that must be activated for reproductive competence
